Possible Homo sapiens genes, matched automatically to the figure's text: CHD7, H1-1, HSPB8, TMED2, TPPP, CHP1, NRSN1, H3P19

Caption: Intramolecular signaling pathway. A section of the ScCM dimer is presented in the T state (top), R state (middle), or super R state (bottom). The polypeptide backbone is drawn in ribbon style. The residues which change their position during allosteric transition and thereby transduce the signal of effector binding from the allosteric to the active site are shown as stick models (green, carbon; blue, nitrogen; red, oxygen). Hydrogen bonds are indicated by black lines. The position of the catalytic site inhibitor in the T and R state is derived from a superposition with the super R state structure using residues 1 to 214 and 224 to 254. Tyrosine is colored blue, tryptophan is red, and the bicyclic inhibitor is green.
Paper: Allosteric Regulation of Catalytic Activity: Escherichia coli Aspartate Transcarbamoylase versus Yeast Chorismate Mutase. Kerstin Helmstaedt, et al. Microbiol Mol Biol Rev. 2001 Sep;65(3):404-421. PMC99034, F6
Pathway figure: Intramolecular signaling pathway
